Illustration of the PI3KD pathway
Autoimmune lymphoproliferative immunodeficiencies (ALPID) in childhood: breakdown of immune homeostasis and immune dysregulation. Vasil Toskov, et al. Mol Cell Pediatr. 2023 Dec;10(NA):11. PMC10499775, F5

Illustration of the PI3Kδ pathway. PI3Kδ is activated through a variety of receptors (shown here is activation via IL-2 and its associated receptor). PI3Kδ typically consists of a catalytic subunit (p110δ) and a regulatory subunit (p85α) and leads to the generation of phosphatidylinositol 3,4,5-trisphosphate (PIP3) by phosphorylating its precursor phosphatidylinositol 4,5-bisphosphate (PIP2), both located in the cell membrane. Downstream PIP3 signaling is mediated by intracellular enzymes, such as the serine/threonine kinase AKT, which phosphorylates the FOXO transcription factors inactivating them, as well as regulators of the mTOR complex 1 (mTORC1), which is in turn activated. Increased activity of the PI3Kδ pathway leads to APDS. Patients with APDS are responsive to mTOR inhibition. More targeted approaches include selective PI3Kδ inhibitors, such as leniolisib or idealisib

Possible Homo sapiens genes, matched automatically to the figure's text: IL2, IL2RA, IL2RB, IL2RG, MTOR, PIK3R1, RPTOR, FOXO1, AKT1, AKT2, AKT3, PIK3CA, PIK3CB, PIK3CD, PIK3CG, PIK3R3, PIK3R4, PIK3R5, PIK3R6, PIK3R2
